Equation: L,L-homocystine + 2 glutathione = 2 L-homocysteine + glutathione disulfide
Left side:
- L,L-homocystine [L,L-homocystine zwitterion]: CHEBI:140613; formula C8H16N2O4S2, charge 0; SMILES [NH3+][C@@H](CCSSCC[C@H]([NH3+])C(=O)[O-])C(=O)[O-]
- 2 x glutathione [glutathionate(1−)]: CHEBI:57925; formula C10H16N3O6S, charge -1; SMILES [NH3+][C@@H](CCC(=O)N[C@@H](CS)C(=O)NCC(=O)[O-])C(=O)[O-]
Right side:
- 2 x L-homocysteine [L-homocysteine zwitterion]: CHEBI:58199; formula C4H9NO2S, charge 0; SMILES [NH3+][C@@H](CCS)C(=O)[O-]
- glutathione disulfide [glutathione disulfide(2−)]: CHEBI:58297; formula C20H30N6O12S2, charge -2; SMILES [NH3+][C@@H](CCC(=O)N[C@@H](CSSC[C@H](NC(=O)CC[C@H]([NH3+])C(=O)[O-])C(=O)NCC(=O)[O-])C(=O)NCC(=O)[O-])C(=O)[O-]
Reaction SMILES (left to right): [NH3+][C@@H](CCSSCC[C@H]([NH3+])C(=O)[O-])C(=O)[O-].[NH3+][C@@H](CCC(=O)N[C@@H](CS)C(=O)NCC(=O)[O-])C(=O)[O-].[NH3+][C@@H](CCC(=O)N[C@@H](CS)C(=O)NCC(=O)[O-])C(=O)[O-]>>[NH3+][C@@H](CCS)C(=O)[O-].[NH3+][C@@H](CCS)C(=O)[O-].[NH3+][C@@H](CCC(=O)N[C@@H](CSSC[C@H](NC(=O)CC[C@H]([NH3+])C(=O)[O-])C(=O)NCC(=O)[O-])C(=O)NCC(=O)[O-])C(=O)[O-]
Status: approved, chemically balanced.

Literature: PMID:13271447

Enzyme classification: EC 1.8.4.1, glutathione--homocystine transhydrogenase
Gene Ontology function: GO:0047139 glutathione-homocystine transhydrogenase activity
Cross-references: MetaCyc 1.8.4.1-RXN; KEGG R01110
Rhea entry RHEA:11464.
